Receptor: Mas1
Organism: Mus musculus
Protein name: Proto-oncogene Mas

Ligands in cell-cell communication lists:
1. Agt (Angiotensinogen): listed by Baccin 2020, Cain 2020, CellChatDB v2, CellTalkDB, ConnectomeDB2025, Ding 2016, LIANA mouse consensus, NicheNet v1, Skelly 2018; AGT signalling; secreted signaling; KEGG: mmu04080; inferred from the human pair; secreted ligand; curators' verdict: not expressed; PMID 12829792
2. Npff (Pro-FMRFamide-related neuropeptide FF): listed by ConnectomeDB2025, NicheNet v1; inferred from the human pair; PMID 25068582
3. Q3UTR7: listed by OmniPath ligrecextra; stimulation; PMID 12829792